MNXR143799: reaction in the MetaNetX namespace

Reaction: (Araf)51(Galf)30-Rha-GlcNAc-P-P-C50 + 12 trans,octa-cis-decaprenylphospho-beta-D-arabinofuranose = (Araf)63(Galf)30-Rha-GlcNAc-P-P-C50 + 12 trans,octa-cis-decaprenyl phosphate
Not balanced or not checked.

The same reaction in each source database:
- MetaCyc RXN-11093: (Araf)51(Galf)30-Rha-GlcNAc-P-P-C50 + 12 trans,octacis-decaprenylphospho-beta-D-arabinofuranose => (Araf)63(Galf)30-Rha-GlcNAc-P-P-C50 + 12 trans,octacis-decaprenyl phosphate + 12 H+
